Bile acid-CoA:amino acid N-acyltransferase (BAAT, UniProt Q14032)

Organism: Homo sapiens
EC: 2.3.1.65; 3.1.2.2

Function:
Involved in bile acid metabolism. In liver hepatocytes catalyzes the second step in the conjugation of C24 bile acids (choloneates) to glycine and taurine before excretion into bile canaliculi. The major components of bile are cholic acid and chenodeoxycholic acid. In a first step the bile acids are converted to an acyl-CoA thioester, either in peroxisomes (primary bile acids deriving from the cholesterol pathway), or cytoplasmic at the endoplasmic reticulum (secondary bile acids). May catalyze the conjugation of primary or secondary bile acids, or both. The conjugation increases the detergent properties of bile acids in the intestine, which facilitates lipid and fat-soluble vitamin absorption. In turn, bile acids are deconjugated by bacteria in the intestine and are recycled back to the liver for reconjugation (secondary bile acids). May also act as an acyl-CoA thioesterase that regulates intracellular levels of free fatty acids. In vitro, catalyzes the hydrolysis of long- and very long-chain saturated acyl-CoAs to the free fatty acid and coenzyme A (CoASH), and conjugates glycine to these acyl-CoAs.

Reactions catalysed:
Chenodeoxycholoyl-CoA + Taurine => Taurochenodesoxycholic acid
Chenodeoxycholoyl-CoA + Glycine => Chenodeoxycholic acid glycine conjugate + Glycocholic acid
Choloyl-CoA + Taurine => Taurocholic acid + Coenzyme A
Choloyl-CoA + Glycine => Glycocholic acid + Coenzyme A